# Flurazepam hydrochloride (JP18)
KEGG drug D01408
Also called: Flurazepam monohydrochloride; Dalmate (TN)

Properties:
- Formula: C21H23ClFN3O. HCl
- Exact mass: 423.1280
- Mol weight: 424.34

Efficacy:
- Sedative-hypnotic

Pathways of the targets:
- Neuroactive ligand-receptor interaction (hsa04080)
- GABAergic synapse (hsa04727)

Class:
- Neuropsychiatric agent
- DG01835  Benzodiazepine sedative-hypnotics
- DG03202  Hypnotic
- DG01567  GABA-A receptor agonist

Classification:
- Anatomical Therapeutic Chemical (ATC) classification > N NERVOUS SYSTEM > N05 PSYCHOLEPTICS > N05C HYPNOTICS AND SEDATIVES > N05CD Benzodiazepine derivatives > N05CD01 Flurazepam
- USP drug classification > Sleep Disorder Agents > Sleep Promoting Agents > GABA Receptor Complexes > Flurazepam
- Therapeutic category of drugs in Japan > 1  Agents affecting nervous system and sensory organs > 11  Agents affecting central nervous system > 112  Hypnotics and sedatives, anxiolytics > 1124  Benzodiazepins
- Drug groups > Neuropsychiatric agent > DG01835  Benzodiazepine sedative-hypnotics > DG00919  Flurazepam
- Drug groups > Neuropsychiatric agent > DG03202  Hypnotic > DG00919  Flurazepam
- Drug groups > Neuropsychiatric agent > DG01567  GABA-A receptor agonist > DG00919  Flurazepam
- Drug classes > Neuropsychiatric agent > DG03202  Hypnotic
- Target-based classification of drugs > Ion channels > Ligand-gated ion channels > GABA (ionotropic) > GABR
- Drugs listed in the Japanese Pharmacopoeia > Chemicals
- Narcotics and psychotropics in Japan [br08308.html] > Psychotropics by Cabinet order Article 3 (78 substances)

Comment:
- Benzodiazepine derivative
- Therapeutic category: 1124
- ATC code: N05CD01
- Chemical structure group: DG00919
- Product (DG00919): D00695<US> D01408<JP>

Cross-references:
- CAS: 36105-20-1
- PubChem: 7848471
- LigandBox: D01408
- NIKKAJI: J321.678K
